S-adenosyl-L-methionine cycle II

Organism: Arabidopsis thaliana
Source: AraCyc 15.0

Identifier: PWY-5041
Synonyms: activated methyl cycle; SAM cycle
Pathway class: S-adenosyl-L-methionine cycle
Linked pathways: L-methionine -> L-homomethionine biosynthesis
Evidence: experimental
References: PMID 15024005, 11418110

Summary:
About 20% of methionine is used as a building block of proteins, and the rest of the methionine pool is converted to S-adenosyl-methionine (SAM) which is a methyl donor used for many cellular transmethylation reactions. Utilization of the methyl group of SAM is coupled by recycling of the homocysteinyl moiety and regeneration of methionine. This is achieved via the SAM cycle, also known as the activated methyl cycle. Within the SAM cycle, upon donating the methyl group, SAM is converted to S-adenosyl-homocysteine (SAH). SAH is then hydrolyzed to homocysteine by SAH hydrolase. The SAH hydrolase reaction is reversible and the equilibrium favors the synthesis of SAH not the hydrolysis of SAH. Thus removal of the hydrolysis products, homocysteine and adenosine, is critical to continual the SAM cycle, which is achieved by metabolizing homocysteine to methione via methione synthase. SAM is then regenerated from methionine to finish the cycle. The pathway is believed to occur universally in many organisms and is located in the cytosol[PMID 15024005].

Reactions in order:
1. ATP + L-methionine + H2O => S-adenosyl-L-methionine + phosphate + diphosphate (EC 2.5.1.6; S-ADENMETSYN-RXN)
   enzyme: methionine adenosyltransferase, encoded by AT2G36880.1, AT4G01850.1, AT3G17390.1; evidence: computational
   enzyme: methionine adenosyltransferase, encoded by SAM-1 (AT1G02500.1); evidence: experimental, PMID 2535470, 16365035. Note: Enzyme activity assay with crude protein extracts from stems and leaves indicated higher enzyme activity in stems. The enzyme activity pattern of S-adenosylmethionine synthetase correlates well with the gene expression pattern of sam-1[PMID 2535470].  SAM1 is regulated by S-nitrosylation, a protein posttranslational modification. In vitro studies showed that covalent binding of nitric oxide (NO) to Cys114 inhibits MAT1 activity[PMID 16365035].
   follows step 4
2. S-adenosyl-L-methionine + a demethylated methyl donor => S-adenosyl-L-homocysteine + a methylated methyl donor + H+ (EC 2.1.1; RXN-7605)
   no enzyme is linked to this step in the database
3. S-adenosyl-L-homocysteine + H2O => L-homocysteine + adenosine (EC 3.3.1.1; ADENOSYLHOMOCYSTEINASE-RXN)
   enzyme: adenosylhomocysteinase, encoded by AT4G13940.1; evidence: computational, experimental, PMID 15659630
   enzyme: adenosylhomocysteinase, encoded by AT3G23810.1; evidence: computational
4. N5-methyl--tetrahydropteroyl tri-L-glutamate + L-homocysteine => tetrahydropteroyl tri-L-glutamate + L-methionine (EC 2.1.1.14; HOMOCYSMET-RXN)
   enzyme: methionine synthase, encoded by AT3G03780.1; evidence: experimental, PMID 15024005
   enzyme: 5-methyltetrahydropteroyltriglutamate:homocysteine S-methyltransferase, encoded by AT5G17920.1; evidence: experimental, PMID 15024005. Note: An Arabidopsis cDNA coding for methionine synthase (MS) was isolated using primers deduced from the MS sequences of Catharanthus roseus and Catharanthus blumei. The enzyme was cytosolic as confirmed by polyclonal antibodies raised against the recombinant Arabidopsis thaliana methionine synthase. This result was discussed as a result of cellular compartimentation for methionine biosynthesis, with the chloroplast catalyzing the conversion from cysteine to homocysteine and the cytosol producing methionine from homocysteine. Souther blot analysis suggested the existence of one gene copy for MS in Arabidopsis thaliana.
   enzyme: AT5G20980.1, encoded by AT5G20980.1; evidence: computational

Genes (9): MAT3, SAM-2, MTO3, SAM1, HOG1, SAHH2, MS2, ATMS1, MS3
